dipeptide transport system permease protein
KEGG ortholog K12370
Symbol: dppC

Pathways
ABC transporters (map02010)

Functional classification
KEGG Orthology (KO) > Brite Hierarchies > Protein families: signaling and cellular processes > Transporters
Transporters > ABC transporters, prokaryotic type > Peptide and nickel transporters > Dipeptide transporter

Genes in model organisms
Escherichia coli K-12 MG1655: dppC
Pseudomonas aeruginosa PAO1: PA4504

Cross-references
COG: COG1173
TC: 3.A.1.5

References
Letoffe S et al. The housekeeping dipeptide permease is the Escherichia coli heme transporter and functions with two optional peptide binding proteins. Proc Natl Acad Sci U S A 103:12891-6 (2006) doi:10.1073/pnas.0605440103
Monnet V. Bacterial oligopeptide-binding proteins. Cell Mol Life Sci 60:2100-14 (2003) doi:10.1007/s00018-003-3054-3
